CHST7 (HGNC:13817)
GO-CAM causal activity model. Organism: Homo sapiens.

Activities:
1. chondroitin 6-sulfotransferase activity, enabled by CHST7 [PMID 10781596]
   part of: chondroitin sulfate proteoglycan biosynthetic process [PMID 10781596]

Gene products: CHST7